Equation: 1-(4-amino-2-methylpyrimid-5-ylmethyl)-3-(2-hydroxyethyl)-2-methylpyridinium + H2O + H(+) = 1-(4-hydroxy-2-methylpyrimid-5-ylmethyl)-3-(2-hydroxyethyl)-2-methylpyridinium + NH4(+)
Left side:
- 1-(4-amino-2-methylpyrimid-5-ylmethyl)-3-(2-hydroxyethyl)-2-methylpyridinium [pyrithiamine]: CHEBI:72290; formula C14H19N4O, charge 1; SMILES Cc1ncc(C[n+]2cccc(CCO)c2C)c(N)n1
- H2O [water]: CHEBI:15377; formula H2O, charge 0; SMILES O
- H(+) [hydron]: CHEBI:15378; formula H, charge 1; SMILES [H+]
Right side:
- 1-(4-hydroxy-2-methylpyrimid-5-ylmethyl)-3-(2-hydroxyethyl)-2-methylpyridinium: CHEBI:57975; formula C14H18N3O2, charge 1; SMILES Cc1ncc(C[n+]2cccc(CCO)c2C)c(O)n1
- NH4(+) [ammonium]: CHEBI:28938; formula H4N, charge 1; SMILES [NH4+]
Reaction SMILES (left to right): CC1=NC=C(C[N+]2=CC=CC(CCO)=C2C)C(N)=N1.[H]O[H].[H+]>>CC1=NC=C(C[N+]2=CC=CC(CCO)=C2C)C(O)=N1.[H][N+]([H])([H])[H]
Status: approved, chemically balanced.

Literature: PMID:5641872

Enzyme classification: EC 3.5.4.20, pyrithiamine deaminase
Gene Ontology function: GO:0050239 pyrithiamine deaminase activity
Cross-references: MetaCyc PYRITHIAMIN-DEAMINASE-RXN; KEGG R04641
Rhea entry RHEA:14537.
